Regulator: IL12A
Type: protein
Organism: Homo sapiens
Identifier: P29459
Protein name: Interleukin-12 subunit alpha

Targets:
IL12A up-regulates T_cell_activation (phenotype) (indirect). PMID 10653850
IL12A up-regulates IL12B by binding. PMID 7527811
IL12A up-regulates IL12RB1 by binding. PMID 12023369
IL12A up-regulates IL12RB2 by binding. PMID 11086056
IL12A up-regulates the activity of STAT4 by binding. PMID 11120802
IL12A increases the expression of IFNG by transcriptional regulation (indirect). PMID 10653850